Enzyme: mannosylfructose-phosphate synthase
EC 2.4.1.246
Class: Transferases > Glycosyltransferases > Hexosyltransferases
Systematic name: GDP-mannose:D-fructose-6-phosphate 2-alpha-D-mannosyltransferase
Also called: mannosylfructose-6-phosphate synthase; MFPS

[Reaction]
  GDP-mannose + D-fructose 6-phosphate = GDP + beta-D-fructofuranosyl-alpha-D-mannopyranoside 6F-phosphate

[Reactions in KEGG]
  GDP-mannose + D-Fructose 6-phosphate <=> GDP + beta-D-Fructofuranosyl-alpha-D-mannopyranoside 6F-phosphate (R08947)

[Substrates]
  GDP-mannose; D-fructose 6-phosphate

[Products]
  GDP; beta-D-fructofuranosyl-alpha-D-mannopyranoside 6F-phosphate

[Comment]
  This enzyme, from the soil proteobacterium and plant pathogen Agrobacterium tumefaciens strain C58, requires Mg2+ or Mn2+ for activity. GDP-mannose can be replaced by ADP-mannose but with a concomitant decrease in activity. The product of this reaction is dephosphorylated by EC 3.1.3.79 (mannosylfructose-phosphate phosphatase) to form the non-reducing disaccharide mannosylfructose, which is the major endogenous osmolyte produced by several alpha-proteobacteria in response to osmotic stress. The F in the product name is used to indicate that the fructose residue of sucrose carries the substituent.

[Orthologs]
  mannosylfructose-phosphate synthase (mfpsA, K13058)

[History]
  EC 2.4.1.246 created 2008

[References]
  Torres LL and Salerno GL. A metabolic pathway leading to mannosylfructose biosynthesis in Agrobacterium tumefaciens uncovers a family of mannosyltransferases. Proc Natl Acad Sci U S A 104:14318-23 (2007) PMID:17728402
